Reaction: H+ + L-Cysteine + NADPH + O2 + 4-Hydroxyphenylacetaldoxime <-> 2 H2O + NADP+ + S-(Hydroxyphenylacetothiohydroximoyl)-L-cysteine (SABIO-RK)

Arabidopsis thaliana: (methylsulfanyl)alkanaldoxime N-monooxygenase (EC 1.14.14.43), CYP83A1 (P48421). Source: CYP83A1 and CYP83B1, two nonredundant cytochrome P450 enzymes metabolizing oximes in the biosynthesis of glucosinolates in Arabidopsis (PMID 12970475).
  - NADPH + O2 + 4-Hydroxyphenylacetaldoxime + L-Cysteine + H+ => H2O + NADP+ + S-(Hydroxyphenylacetothiohydroximoyl)-L-cysteine
Arabidopsis thaliana: aromatic aldoxime N-monooxygenase (EC 1.14.14.45), CYP83B1 (O65782). Source: CYP83A1 and CYP83B1, two nonredundant cytochrome P450 enzymes metabolizing oximes in the biosynthesis of glucosinolates in Arabidopsis (PMID 12970475).
  - NADPH + 4-Hydroxyphenylacetaldoxime + L-Cysteine + H+ + O2 => S-(Hydroxyphenylacetothiohydroximoyl)-L-cysteine + H2O + NADP+